OR4C12: pathway-derived functional interactions
Reactome functional interaction network. Organism: Homo sapiens.

OR4C12 is functionally linked, without direction, to [same complex, shared input] GNAL, GNB1, GNG13.